Mersalyl
Rattus norvegicus, Comparative Toxicogenomics Database, MeSH D008634

Interactions in context:
- [Mersalyl results in decreased activity of SLC16A1 protein] which affects the transport of aluminum citrate (PMID 9699794)

Effects on cell and tissue processes:
- Mersalyl results in decreased positive regulation of urine volume, in Kidney (PMID 13460231)
